MNXR155982: Dolichol(12subunits)-phosphatemannoseflippase

Reaction: Dolichylphosphate(12subunits)D-mannose (MNXM1092911) [side 1] = Dolichylphosphate(12subunits)D-mannose (MNXM1092911) [side 2]
Mass and charge balanced. Transport between compartments.
Compounds:
- Dolichylphosphate(12subunits)D-mannose (MNXM1092911; biggM:dol12manp)

The same reaction in each source database:
- BiGG DOL12MANPter (Dolichol(12subunits)-phosphatemannoseflippase): Dolichylphosphate(12subunits)D-mannose [endoplasmic reticulum] = Dolichylphosphate(12subunits)D-mannose [cytosol]
